Canonical and non-canonical PI3K signaling pathways in the regulation of tumor progression
PI3Kβ moonlights as a protein kinase: driving fatty acid metabolism and histone acetylation in cancer. Yixin Duan, et al. Cancer Biol Med. 2025 Jun 15;22(6). PMC12240181, F1

Canonical and non-canonical PI3K signaling pathways in the regulation of tumor progression. Growth factors, cytokines and other stimuli activate PI3K to generate PIP3 in the canonical PI3K pathway. PIP3 recruits PDK1 and AKT to the plasma membrane, where PDK1 phosphorylates and activates AKT, promoting cell proliferation, metabolism, motility and survival. HK1 phosphorylates OGT at Y889 in the non-canonical PI3K pathway under high-glucose conditions, creating a docking site for the p85α regulatory subunit. This interaction facilitates phosphorylation of OGT at T985 by the p110β catalytic subunit, leading to OGT activation and a significant increase in global protein O-GlcNAcylation, including specific ACLY O-GlcNAcylation at T639 and S667. PI3Kβ/OGT-mediated ACLY O-GlcNAcylation activates ACLY, leading to enhanced acetyl-CoA production, fatty acid synthesis, and histone H3 acetylation, ultimately promoting GBM progression. ACLY, ATP-citrate lyase; GBM, glioblastoma; HK1, hexokinase 1; OGT, O-GlcNAc transferase; PDK1, phosphoinositide-dependent kinase-1; PIP2, phosphatidylinositol 4,5-bisphosphate; PIP3, phosphatidylinositol 3,4,5-trisphosphate; PTEN, phosphatase and tensin homolog

Possible Homo sapiens genes, matched automatically to the figure's text: HK1, OGT, PTEN, PDK1, ACLY
